yqhA
Bacillus subtilis 168, DBTBS 4.1

Genes
Genes Synonyms Direction Genome position Function COG ID
yqhA
- 2562199..2563035

 

Operon evidence: Genome analysis
Reference:

Promoters

Binding factor Regulation Location Absolute position Binding seq.(cis-element) Experimental evidence
SigB Promoter ND 2563939..2563983 TTCGGTTTTTCACCTGTTCAGAAACTGGGCTAGCTGGATTCGAAC Petersohn A, et al. (1999): HB

Terminator

Terminator sequence Absolute position Position from stop codon Free energy [kcal/mol] Downstream of
TAGCAGCTGAACAGCCTTTCACGGGCTATTCAGCTTTTTTAACTTCTAT
     >>>>>>>>>>>>     <<<<<<<<<<<<
2562905..2562933
-734..-706
-19.5
yqhA
